Interferon regulatory factor 9 (IRF9, UniProt Q00978)

Organism: Homo sapiens

Function:
Transcription factor that mediates signaling by type I IFNs (IFN-alpha and IFN-beta). Following type I IFN binding to cell surface receptors, Jak kinases (TYK2 and JAK1) are activated, leading to tyrosine phosphorylation of STAT1 and STAT2. IRF9/ISGF3G associates with the phosphorylated STAT1:STAT2 dimer to form a complex termed ISGF3 transcription factor, that enters the nucleus. ISGF3 binds to the IFN stimulated response element (ISRE) to activate the transcription of interferon stimulated genes, which drive the cell in an antiviral state.

Reactions it takes part in:
Interferon regulatory factor 9 => Deoxyribonucleic acid (DNA)